CNM67 (SGD:S000005169)
Organism: Saccharomyces cerevisiae S288C
Type: Gene Ontology causal activity model

Annotated activities:
- CNM67 acts in spindle pole body organization [mutant phenotype: PMID 9571234]
- CNM67 acts in mitotic spindle organization [mutant phenotype: PMID 9571234]
- CNM67 has structural constituent of cytoskeleton [mutant phenotype: PMID 11514632]
Other statements:
- CNM67 (located in outer plaque of mitotic spindle pole body) [direct assay: PMID 9585415]
- CNM67 (located in outer plaque of spindle pole body) [direct assay: PMID 11514632]
- CNM67 (located in spindle pole body) [high throughput direct assay: PMID 24390141]